CYP17A1 (cytochrome P450, family 17, subfamily A, polypeptide 1)
Signalling relations curated in SPIKE. Organism: Homo sapiens.

- Upstream: FOXL2 activates (+) CYP17A1 by transcription regulation [Park 2010, PMID 20207836]
- Upstream: PBX1 regulates (effect not stated) CYP17A1 by transcription regulation [Ogo 1997, PMID 9390195]
- Upstream: NFIC regulates (effect not stated) CYP17A1 by transcription regulation [Wickenheisser 2004, PMID 14684846]